Pathway: D-alanine biosynthesis
Organism: Cupriavidus metallidurans (strain ATCC 43123 / DSM 2839 / NBRC 102507 / CH34) (Ralstonia metallidurans)

Class: Amino-acid biosynthesis

Sub-pathway: D-alanine from L-alanine
Step 1 of 1: Alanine racemase, gene alr (Rmet_1400), UniProt Q1LNJ3, EC 5.1.1.1
  L-alanine = D-alanine [RHEA:20249]
  Cofactors: pyridoxal 5'-phosphate
  Evidence for the pathway: by sequence model
